TMEM119: pathway-derived functional interactions
Reactome functional interaction network. Organism: Homo sapiens.

TMEM119 is acted on by [expression control] BCL11A, CTCF, EP300, GATA2, NANOG, PAX5, RAD21, SP1, SPI1, TAL1, TBP, TCF12.